# Syn2 (synapsin II)

Organism: Mus musculus
Source: PhosphoSitePlus regulatory sites

Modified sites with a known effect (1):
- S10 phosphorylation: NFLRRRLsDSSFIAN | domain Synapsin_N | function: intracellular localization | note: Mutation S10A synapsin inhibits basal cell surface  Glut4 four-fold. | PMID 17341582

Protein type: Vesicle
UniProt: Q64332
